Acinar cell proliferation leads to Pancreatic acinar cell tumors
Key event relationship 2032, AOP-Wiki
Upstream event: Acinar cell proliferation
Downstream event: Pancreatic acinar cell tumors

Taxa (evidence): Homo sapiens (moderate), Macaca fascicularis (moderate), Rattus norvegicus (high), Mus musculus (moderate)
Life stages: All life stages (high)
Sex: Mixed (high)

Part of:
- Trypsin inhibition leading to pancreatic acinar cell tumors (AOP 316)

Description:
An increased blood level of CCK is the main factor responsible for a sustained increase in acinar cell proliferation and subsequent tumor formation.

Weight of evidence:
TBD

Biological plausibility:
Trypsin inhibitor-induced pancreatic tumor formation
Ingestion of raw soya flour, which contains trypsin inhibitory activity, by rats for 2 years induced pancreatic hypertrophy due to acinar cell hyperplasia and acinar cell tumors [Rackis JJ et al, 1985; Woutersen RA et al, 1991]. Rats given raw soya flour or the trypsin inhibitor camostat exhibited pancreatic hypertrophy and acinar cell hyperplasia, and rats administered the pancreatic carcinogen azaserine followed by camostat exhibited acinar cell tumor formation [Gumbmann MR et al, 1986; Lhoste EF et al, 1988; Bell RH Jr et al, 1992].
Promotion of pancreatic acinar cell tumors via CCK
In addition, the suggestion that trypsin inhibition-induced pancreatic acinar cell tumor formation is promoted by increased acinar cell proliferation via CCK receptors is supported by the following study.
After initiating treatment with 30 mg/kg azaserine at 19 days of age, rats were treated with camostat, CCK8, or gelatin control, in combination with or without the CCK receptor antagonist CR-1409 (once daily, 3 days/week for 16 weeks). After 16 weeks, both camostat and CCK8 stimulated pancreatic growth and the development of azaserine-induced acidophilic putative preneoplastic foci. CR-1409 almost completely abolished the effect of CCK8 and significant attenuated the effect of camostat [Douglas BR et al, 1
Soybean trypsin inhibitor
KE4/AO:
Soy and potato trypsin inhibitor (TI) concentrates were prepared from defatted raw soy flour and potato juice. Rats and mice were fed a diet supplemented with each concentrate to provide 100 and 200 mg of trypsin inhibitor activity per 100 g of diet. In short-term (28 d) experiments in rats, both sources of TI induced pancreatic hypertrophy (KE4). After long-term feeding (95 weeks) in rats, soy and potato TI induced dose-related increases in pancreatic nodular hyperplasia and acinar adenoma (AO) [Gumbmann MR et al, 1989].
Rats were continuously fed diets containing lower amounts of raw soya flour (RSF, 5%, 25% and 50%) with weekly intraperitoneal injection of either azaserine at 5mg/kg BW or saline for up to 85 weeks or were fed RSF intermittently (2 days per week).After a maximum of 2 years of study, continuous feeding of as little as 5% RSF developed pancreatic micro/macroscopic nodules and stimulated the development of azaserine-initiated nodular hyperplasia and tumorigenesis. Intermittent feeding of 25 , 50 and 100% RSF also induced nodular hyperplasia. In addition, consuming a 100% RSF diet for 2 days per week resulted in the development of pancreatic cancer in some of the rats [McGuinness EE and Wormsley KG, 1986].
Protease inhibitor camostat:
KE4:
Adult Fischer 344 (F344) and Lewis rats fed camostat mixed in the diet to define a level that induced pancreatic hypertrophy and hyperplasia. As little as 0.02% fed 3 days per week was effective [Lhoste EF et al, 1988].
AO:
F344 rats were injected s.c. twice with azaserine at 30 mg/kg BW and thereafter were given camostat at 200 mg/kg BW by gavage 5 days a week until autopsy 18 weeks later. In addition, azaserine-treated Lewis rats were fed camostat in the diet at 0.5 g/kg diet for 4 weeks and then 0.2 g/kg diet 3 consecutive days a week for 8 or 16 weeks until autopsy. In these experiments the number and size of atypical acinar cell foci and nodules (AACN) were increased in comparison with the control groups. The data suggest a promoting effect of dietary camostat on the growth of azaserine-induced preneoplastic lesions in the pancreas of both rat strains [Lhoste EF et al, 1988].
989].
Sustained pancreatic growth (acinar cell proliferation) leading to acinar cell tumor formation
Rats fed a diet containing raw soya flour developed micro- and macro-nodules. Longer treatment with raw soya flour resulted in further growths in the pancreas and, ultimately, development of adenomas and carcinomas in the acinar pancreas. The pancreatic changes were reversible up to 6 months of consuming the raw soya flour diet but became irreversible thereafter [McGuinness EE et al, 1985].

Empirical evidence:
Soybean trypsin inhibitor
KE4/AO:
Soy and potato trypsin inhibitor (TI) concentrates were prepared from defatted raw soy flour and potato juice. Rats and mice were fed a diet supplemented with each concentrate to provide 100 and 200 mg of trypsin inhibitor activity per 100 g of diet. In short-term (28 d) experiments in rats, both sources of TI induced pancreatic hypertrophy (KE4). After long-term feeding (95 weeks) in rats, soy and potato TI induced dose-related increases in pancreatic nodular hyperplasia and acinar adenoma (AO) [Gumbmann MR et al, 1989].
Rats were continuously fed diets containing lower amounts of raw soya flour (RSF, 5%, 25% and 50%) with weekly intraperitoneal injection of either azaserine at 5mg/kg BW or saline for up to 85 weeks or were fed RSF intermittently (2 days per week).After a maximum of 2 years of study, continuous feeding of as little as 5% RSF developed pancreatic micro/macroscopic nodules and stimulated the development of azaserine-initiated nodular hyperplasia and tumorigenesis. Intermittent feeding of 25 , 50 and 100% RSF also induced nodular hyperplasia. In addition, consuming a 100% RSF diet for 2 days per week resulted in the development of pancreatic cancer in some of the rats [McGuinness EE and Wormsley KG, 1986].
Protease inhibitor camostat:
KE4:
Adult Fischer 344 (F344) and Lewis rats fed camostat mixed in the diet to define a level that induced pancreatic hypertrophy and hyperplasia. As little as 0.02% fed 3 days per week was effective [Lhoste EF et al, 1988].
AO:
F344 rats were injected s.c. twice with azaserine at 30 mg/kg BW and thereafter were given camostat at 200 mg/kg BW by gavage 5 days a week until autopsy 18 weeks later. In addition, azaserine-treated Lewis rats were fed camostat in the diet at 0.5 g/kg diet for 4 weeks and then 0.2 g/kg diet 3 consecutive days a week for 8 or 16 weeks until autopsy. In these experiments the number and size of atypical acinar cell foci and nodules (AACN) were increased in comparison with the control groups. The data suggest a promoting effect of dietary camostat on the growth of azaserine-induced preneoplastic lesions in the pancreas of both rat strains [Lhoste EF et al, 1988].

Uncertainties and inconsistencies:
TBD

Known modulating factors:
Trypsin inhibition promotes acinar cell tumor formation.
TI-enhanced growth of azaserine-induced pancreatic preneoplastic lesions were reduced especially in size by the CCK receptor antagonist lorglumide (CR-1409) [Douglas BR et al, 1989].
Pancreatic growth was induced by cholestyramine, similar to that by TIs, presumably because of the bile salt-binding properties of cholestyramine. This finding suggests that removal of proteases and bile salts from the upper small intestine results in pancreatic growths, which may become neoplastic [McGuinness EE et al, 1985].
The thrombin inhibitor ximelagatran induced focal/multifocal acinar cell hyperplasia and adenomas in the pancreas of rats after 24 months of oral administration at 240 μmol/kg/day. However, in mice, no tumors formed after 18 months of treatment with ximelagatran. Treatment with dabigatran, which is in the same class as ximelagatran, showed no carcinogenicity in mice or rats [Stong DB et al, 2012].
Unsaturated fat (corn oil) was reported to promote the growth of azaserine-induced preneoplastic lesions and acinar cell tumors, without inducing pancreatic hypertrophy, in the rat pancreas [Woutersen RA et al, 1991].

Quantitative understanding:
TBD

Response-response relationship:
Hypertrophy/hyperplasia of acinar cells and tumor development in rats fed TI-containing diet were examined in the same rat study reported as follows:
Weanling male Wistar rats were fed 15 diets consisting of four concentrations of purified soybean TIs (93, 215, 337, and 577 mg/100 g diet) and three protein concentrations (10%, 20%, and 30%), as well as raw and heat-treated soy flour containing 10% protein. Rats were first sacrificed at 6 months and at 3-month intervals thereafter over a period of 22 months [Rackis JJ et al, 1985]. In this study, the following dose responses for KE4 and AO were obtained.
KE4:
Hypertrophy and hyperplasia of the pancreas determined by pancreas weight and RNA and DNA content developed at 6 months and were likewise positively correlated with the levels of TI and protein. Although the hypertrophic response remained unchanged, hyperplasia became more pronounced as the period of exposure to TI was prolonged [Liener IE et al, 1985].
AO:
Nodular hyperplasia of acinar cells was observed in the first sacrifice group at 6 months. Incidence of the lesion was positively related to both time of exposure and level of dietary TI. Acinar cell adenoma was first observed at 18 months and was most prevalent in rats fed the highest concentration of TI [Spangler WL et al, 1985].

Time scale:
KE4:
Several studies have suggested that acinar cell proliferation is induced approximately 7 days after treatment with TIs or CCK. Rats fed RSF showed a biphasic increase in the proliferation of acinar and duct cells on days 2–4 and again on days 7–28 after the start of RSF feeding. The first peak may represent a regenerative response to tissue damage. The second more delayed peak appears to represent the development of hyperplasia in response to a trophic stimulus [Oates PS and Morgan RG, 1984]. Rats administered TIs in drinking water for 7 days or repeatedly injected with CCK for 7 days exhibited increased mitotic figures in the acinar, centroacinar, and intercalated portions of the pancreas and in excretory duct cells, as well as marked pancreatic hypertrophy [Yanatori Y and Fujita T, 1976].
AO:
Increased CCK-mediated acinar cell proliferation might lead to acinar cell tumor formation, as shown by the following findings:
In rats fed soybean TIs, acinar cell hyperplasia was observed at the first sacrifice time point (6 months) and became more pronounced with prolonged TI exposure. Nodular hyperplasia of acinar cells was also found at 6 months and increased at later dosing periods. Acinar cell adenomas were first observed at 18 months of TI exposure [Liener IE et al, 1985; Spangler WL et al, 1985].
Morgan et al. reported that rats fed an RSF diet for 24 weeks developed pancreatic hypertrophy and hyperplasia, as determined by DNA, RNA, and protein contents in the pancreas, and developed more pronounced azaserine (30 mg/kg once a week for 5 weeks)-induced nodular hyperplasia compared with rats fed a heat-treated soy flour diet [Morgan RG et al, 1990].

Feedback loops:
TBD

Taxonomic applicability:
Rats fed a diet supplemented with soy and potato TI concentrates for 28 days developed pancreatic hypertrophy, and after long-term feeding (95 weeks), the rats developed nodular hyperplasia and acinar adenoma in a dose-dependent manner. Although mice responded similarly to rats to soy TIs in short-term (28 days) feeding experiments, they did not form these pathologies (hyperplasia or acinar adenoma) following long-term feeding. This considerable species difference suggests that the propensity to develop preneoplastic and neoplastic lesions in the pancreas is not predicted by short-term pancreatic hypertrophic and hyperplastic responses to TIs [Gumbmann MR et al, 1989].
The effects of TI-containing diets were evaluated in rats, mice, and hamsters for 30 weeks. In rats and mice, pancreatic weight and DNA, RNA, and protein levels increased in response to a diet consisting of RSF (which contains TIs). Only rats fed RSF developed reversible micro- and macro-nodules after 6 months of treatment, and longer treatment with RSF resulted in further growth in the pancreas and, ultimately, development of adenomas and carcinomas from pancreatic acinar cells [McGuinness EE et al, 1985].
The reasons for the abovementioned species differences in tumor outcome based on hyperplastic changes in acinar cells are unclear, even in rodents.
Meanwhile, a strong relationship between pancreatic cancer and a history of subtotal gastrectomy [Mack TM et al, 1986], which induced a higher plasma CCK level in response to fat [Hopman WP et al, 1984], was reported. On the other hand, some epidemiological surveys suggested that long-term ingestion of TI-containing foods does not increase the risk of pancreatic cancer [Miller RV, 1978], although oral ingestion of raw soya flour containing TIs was reported to stimulate CCK release in humans [Calam J et al, 1987]. Therefore, the effect of CCK on acinar cell proliferation in humans is controversial.
In cases where acinar cell proliferation is enhanced due to a certain treatment, the risk of acinar cell tumor formation may be high in humans as well as rodents.

References:
1. Bell RH Jr, Kuhlmann ET, Jensen RT, Longnecker DS: Overexpression of cholecystokinin receptors in azaserine-induced neoplasms of the rat pancreas. Cancer Res 52:3295-3299,1992
2. Calam J, Bojarski JC, Springer CJ: Raw soya-bean flour increases cholecystokinin release in man. Br J Nutr 58:175-179,1987
3. Douglas BR, Woutersen RA, Jansen JB, de Jong AJ, Rovati LC, Lamers CB: Modulation by CR-1409 (lorglumide), a cholecystokinin receptor antagonist, of trypsin inhibitor-enhanced growth of azaserine-induced putative preneoplastic lesions in rat pancreas. Cancer Res 49:2438-2441,1989
4. Gumbmann MR, Spangler WL, Dugan GM, Rackis JJ: Safety of trypsin inhibitors in the diet: effects on the rat pancreas of long-term feeding of soy flour and soy protein isolate. Adv Exp Med Biol 199:33-79,1986
5. Gumbmann MR, Dugan GM, Spangler WL, Baker EC, Rackis JJ: Pancreatic response in rats and mice to trypsin inhibitors from soy and potato after short- and long-term dietary exposure. J Nutr 119:1598-1609,1989
6. Hopman WP, Jansen JB, Lamers CB: Plasma cholecystokinin response to oral fat in patients with Billroth I and Billroth II gastrectomy. Ann Surg 199:276-280,1984
7. Lhoste EF, Roebuck BD, Longnecker DS: Stimulation of the growth of azaserine-induced nodules in the rat pancreas by dietary camostate (FOY-305). Carcinogenesis 9:901-906,1988
8. Liener IE, Nitsan Z, Srisangnam C, Rackis JJ, Gumbmann MR: The USDA trypsin inhibitor study. II. Timed related biochemical changes in the pancreas of rats. Qual Plant Foods Hum Nutr 35:243-257,1985
9. Mack TM, Yu MC, Hanisch R, Henderson BE: Pancreas cancer and smoking, beverage consumption, and past medical history. J Natl Cancer Inst 76:49-60,1986
10. McGuinness EE, Morgan RG, Wormsley KG: Trophic effects on the pancreas of trypsin and bile salt deficiency in the small-intestinal lumen. Scand J Gastroenterol Suppl 112:64-67,1985
11. McGuinness EE, Wormsley KG: Effects of feeding partial and intermittent raw soya flour diets on the rat pancreas. Cancer Lett 32:73-81,1986
12. Miller RV: Epidemiology. Alan R. Liss, New York (pp) 39-57,1978
13. Morgan RG, Papadimitriou JM, Crass RA: Potentiation of azaserine by cholestyramine in the rat. Int J Exp Pathol 71:485-491,1990
14. Oates PS, Morgan RG: Short-term effects of feeding raw soya flour on pancreatic cell turnover in the rat. Am J Physiol 247:G667-73,1984
15. Rackis JJ, Gumbmann MR, Liener IE: The USDA trypsin inhibitor study. I. Background, objectives, and procedural details. Qual Plant Foods Hum Nutr 35:213-24,1985
16. Spangler WL, Gumbmann MR, I.E. Liener IE, J.J. Rackis JJ: The USDA trypsin inhibitor study. III. Sequential development of pancreatic pathology in rats. Qual Plant Foods Hum Nutr 35:259-274 ,1985
17. Stong DB, Carlsson SC, Bjurstrom S, Fransson-Steen R, Healing G, Skanberg I: Two-year carcinogenicity studies with the oral direct thrombin inhibitor ximelagatran in the rat and the mouse. Int J Toxicol 31:348-357,2012
18. Woutersen RA, van Garderen-Hoetmer A, Lamers CB, Scherer E: Early indicators of exocrine pancreas carcinogenesis produced by non-genotoxic agents. Mutat Res 248:291-302,1991
19. Yanatori Y, Fujita T: Hypertrophy and hyperplasia in the endocrine and exocrine pancreas of rats fed soybean trypsin inhibitor or repeatedly injected with pancreozymin. Arch Histol Jpn 39:67-78,1976